2-Octaprenyl-3-methyl-6-methoxy-1,4-benzoquinone
KEGG compound C05814

Properties
* Formula: C48H72O3
* Exact mass: 696.5481
* Mol weight: 697.08

Cross-references
* PubChem: 8109
* ChEBI: 28636
* NIKKAJI: J28.579J
